Organism: Homo sapiens

Complexes listed under this subunit:
[this subunit] x4 [PDB; PDB:3d2q, PDB:3d2s]

Subunit: MBNL1